2,4,5,2',4',5'-hexachlorobiphenyl (part 18 of 20)
Mus musculus, Comparative Toxicogenomics Database, MeSH C014024

- [2,4,4'-trichlorobiphenyl co-treated with 2,5,2',5'-tetrachlorobiphenyl co-treated with 2,4,5,2',5'-pentachlorobiphenyl co-treated with 2,2',3',4,4',5-hexachlorobiphenyl co-treated with 2,4,5,2',4',5'-hexachlorobiphenyl co-treated with PCB 180] results in decreased expression of SULT2B1 mRNA (PMID 25510870)
- [Tetrachlorodibenzodioxin co-treated with 2,4,5,2',4',5'-hexachlorobiphenyl co-treated with Diethylhexyl Phthalate co-treated with bisphenol A] results in decreased expression of SULT5A1 mRNA (PMID 28433925)
- [2,4,4'-trichlorobiphenyl co-treated with 2,5,2',5'-tetrachlorobiphenyl co-treated with 2,4,5,2',5'-pentachlorobiphenyl co-treated with 2,2',3',4,4',5-hexachlorobiphenyl co-treated with 2,4,5,2',4',5'-hexachlorobiphenyl co-treated with PCB 180] results in increased expression of SUPT20 mRNA (PMID 25510870)
- [2,4,4'-trichlorobiphenyl co-treated with 2,5,2',5'-tetrachlorobiphenyl co-treated with 2,4,5,2',5'-pentachlorobiphenyl co-treated with 2,2',3',4,4',5-hexachlorobiphenyl co-treated with 2,4,5,2',4',5'-hexachlorobiphenyl co-treated with PCB 180] results in decreased expression of SUSD4 mRNA (PMID 25510870)
- [2,4,4'-trichlorobiphenyl co-treated with 2,5,2',5'-tetrachlorobiphenyl co-treated with 2,4,5,2',5'-pentachlorobiphenyl co-treated with 2,2',3',4,4',5-hexachlorobiphenyl co-treated with 2,4,5,2',4',5'-hexachlorobiphenyl co-treated with PCB 180] results in decreased expression of SV2C mRNA (PMID 25510870)
- [2,4,4'-trichlorobiphenyl co-treated with 2,5,2',5'-tetrachlorobiphenyl co-treated with 2,4,5,2',5'-pentachlorobiphenyl co-treated with 2,2',3',4,4',5-hexachlorobiphenyl co-treated with 2,4,5,2',4',5'-hexachlorobiphenyl co-treated with PCB 180] results in decreased expression of SVS4 mRNA (PMID 25510870)
- [2,4,4'-trichlorobiphenyl co-treated with 2,5,2',5'-tetrachlorobiphenyl co-treated with 2,4,5,2',5'-pentachlorobiphenyl co-treated with 2,2',3',4,4',5-hexachlorobiphenyl co-treated with 2,4,5,2',4',5'-hexachlorobiphenyl co-treated with PCB 180] results in decreased expression of SYCP1-PS1 mRNA (PMID 25510870)
- [2,4,4'-trichlorobiphenyl co-treated with 2,5,2',5'-tetrachlorobiphenyl co-treated with 2,4,5,2',5'-pentachlorobiphenyl co-treated with 2,2',3',4,4',5-hexachlorobiphenyl co-treated with 2,4,5,2',4',5'-hexachlorobiphenyl co-treated with PCB 180] results in increased expression of SYNE2 mRNA (PMID 25510870)
- [2,4,4'-trichlorobiphenyl co-treated with 2,5,2',5'-tetrachlorobiphenyl co-treated with 2,4,5,2',5'-pentachlorobiphenyl co-treated with 2,2',3',4,4',5-hexachlorobiphenyl co-treated with 2,4,5,2',4',5'-hexachlorobiphenyl co-treated with PCB 180] results in increased expression of SYT10 mRNA (PMID 25510870)
- [2,4,4'-trichlorobiphenyl co-treated with 2,5,2',5'-tetrachlorobiphenyl co-treated with 2,4,5,2',5'-pentachlorobiphenyl co-treated with 2,2',3',4,4',5-hexachlorobiphenyl co-treated with 2,4,5,2',4',5'-hexachlorobiphenyl co-treated with PCB 180] results in decreased expression of SYT2 mRNA (PMID 25510870)
- [2,4,4'-trichlorobiphenyl co-treated with 2,5,2',5'-tetrachlorobiphenyl co-treated with 2,4,5,2',5'-pentachlorobiphenyl co-treated with 2,2',3',4,4',5-hexachlorobiphenyl co-treated with 2,4,5,2',4',5'-hexachlorobiphenyl co-treated with PCB 180] results in decreased expression of SYTL5 mRNA (PMID 25510870)
- [2,4,4'-trichlorobiphenyl co-treated with 2,5,2',5'-tetrachlorobiphenyl co-treated with 2,4,5,2',5'-pentachlorobiphenyl co-treated with 2,2',3',4,4',5-hexachlorobiphenyl co-treated with 2,4,5,2',4',5'-hexachlorobiphenyl co-treated with PCB 180] results in decreased expression of TAC1 mRNA (PMID 25510870)
- [2,4,4'-trichlorobiphenyl co-treated with 2,5,2',5'-tetrachlorobiphenyl co-treated with 2,4,5,2',5'-pentachlorobiphenyl co-treated with 2,2',3',4,4',5-hexachlorobiphenyl co-treated with 2,4,5,2',4',5'-hexachlorobiphenyl co-treated with PCB 180] results in increased expression of TACC3 mRNA (PMID 25510870)
- [2,4,4'-trichlorobiphenyl co-treated with 2,5,2',5'-tetrachlorobiphenyl co-treated with 2,4,5,2',5'-pentachlorobiphenyl co-treated with 2,2',3',4,4',5-hexachlorobiphenyl co-treated with 2,4,5,2',4',5'-hexachlorobiphenyl co-treated with PCB 180] results in decreased expression of TACSTD2 mRNA (PMID 25510870)
- [2,4,4'-trichlorobiphenyl co-treated with 2,5,2',5'-tetrachlorobiphenyl co-treated with 2,4,5,2',5'-pentachlorobiphenyl co-treated with 2,2',3',4,4',5-hexachlorobiphenyl co-treated with 2,4,5,2',4',5'-hexachlorobiphenyl co-treated with PCB 180] results in increased expression of TANC1 mRNA (PMID 25510870)
- [2,4,4'-trichlorobiphenyl co-treated with 2,5,2',5'-tetrachlorobiphenyl co-treated with 2,4,5,2',5'-pentachlorobiphenyl co-treated with 2,2',3',4,4',5-hexachlorobiphenyl co-treated with 2,4,5,2',4',5'-hexachlorobiphenyl co-treated with PCB 180] results in decreased expression of TAS1R3 mRNA (PMID 25510870)
- [2,4,4'-trichlorobiphenyl co-treated with 2,5,2',5'-tetrachlorobiphenyl co-treated with 2,4,5,2',5'-pentachlorobiphenyl co-treated with 2,2',3',4,4',5-hexachlorobiphenyl co-treated with 2,4,5,2',4',5'-hexachlorobiphenyl co-treated with PCB 180] results in decreased expression of TAS2R119 mRNA (PMID 25510870)
- [2,4,4'-trichlorobiphenyl co-treated with 2,5,2',5'-tetrachlorobiphenyl co-treated with 2,4,5,2',5'-pentachlorobiphenyl co-treated with 2,2',3',4,4',5-hexachlorobiphenyl co-treated with 2,4,5,2',4',5'-hexachlorobiphenyl co-treated with PCB 180] results in decreased expression of TATDN1 mRNA (PMID 25510870)
- [2,4,4'-trichlorobiphenyl co-treated with 2,5,2',5'-tetrachlorobiphenyl co-treated with 2,4,5,2',5'-pentachlorobiphenyl co-treated with 2,2',3',4,4',5-hexachlorobiphenyl co-treated with 2,4,5,2',4',5'-hexachlorobiphenyl co-treated with PCB 180] results in increased expression of TBATA mRNA (PMID 25510870)
- [2,4,4'-trichlorobiphenyl co-treated with 2,5,2',5'-tetrachlorobiphenyl co-treated with 2,4,5,2',5'-pentachlorobiphenyl co-treated with 2,2',3',4,4',5-hexachlorobiphenyl co-treated with 2,4,5,2',4',5'-hexachlorobiphenyl co-treated with PCB 180] results in decreased expression of TBC1D20 mRNA (PMID 25510870)
- [2,4,4'-trichlorobiphenyl co-treated with 2,5,2',5'-tetrachlorobiphenyl co-treated with 2,4,5,2',5'-pentachlorobiphenyl co-treated with 2,2',3',4,4',5-hexachlorobiphenyl co-treated with 2,4,5,2',4',5'-hexachlorobiphenyl co-treated with PCB 180] results in decreased expression of TBC1D21 mRNA (PMID 25510870)
- [2,4,4'-trichlorobiphenyl co-treated with 2,5,2',5'-tetrachlorobiphenyl co-treated with 2,4,5,2',5'-pentachlorobiphenyl co-treated with 2,2',3',4,4',5-hexachlorobiphenyl co-treated with 2,4,5,2',4',5'-hexachlorobiphenyl co-treated with PCB 180] results in decreased expression of TBC1D32 mRNA (PMID 25510870)
- [2,4,4'-trichlorobiphenyl co-treated with 2,5,2',5'-tetrachlorobiphenyl co-treated with 2,4,5,2',5'-pentachlorobiphenyl co-treated with 2,2',3',4,4',5-hexachlorobiphenyl co-treated with 2,4,5,2',4',5'-hexachlorobiphenyl co-treated with PCB 180] results in increased expression of TBC1D4 mRNA (PMID 25510870)
- [2,4,4'-trichlorobiphenyl co-treated with 2,5,2',5'-tetrachlorobiphenyl co-treated with 2,4,5,2',5'-pentachlorobiphenyl co-treated with 2,2',3',4,4',5-hexachlorobiphenyl co-treated with 2,4,5,2',4',5'-hexachlorobiphenyl co-treated with PCB 180] results in increased expression of TBCK mRNA (PMID 25510870)
- [2,4,4'-trichlorobiphenyl co-treated with 2,5,2',5'-tetrachlorobiphenyl co-treated with 2,4,5,2',5'-pentachlorobiphenyl co-treated with 2,2',3',4,4',5-hexachlorobiphenyl co-treated with 2,4,5,2',4',5'-hexachlorobiphenyl co-treated with PCB 180] results in decreased expression of TCERG1L mRNA (PMID 25510870)
- [2,4,4'-trichlorobiphenyl co-treated with 2,5,2',5'-tetrachlorobiphenyl co-treated with 2,4,5,2',5'-pentachlorobiphenyl co-treated with 2,2',3',4,4',5-hexachlorobiphenyl co-treated with 2,4,5,2',4',5'-hexachlorobiphenyl co-treated with PCB 180] results in increased expression of TCHP mRNA (PMID 25510870)
- [2,4,4'-trichlorobiphenyl co-treated with 2,5,2',5'-tetrachlorobiphenyl co-treated with 2,4,5,2',5'-pentachlorobiphenyl co-treated with 2,2',3',4,4',5-hexachlorobiphenyl co-treated with 2,4,5,2',4',5'-hexachlorobiphenyl co-treated with PCB 180] results in increased expression of TCL1B4 mRNA (PMID 25510870)
- [2,4,4'-trichlorobiphenyl co-treated with 2,5,2',5'-tetrachlorobiphenyl co-treated with 2,4,5,2',5'-pentachlorobiphenyl co-treated with 2,2',3',4,4',5-hexachlorobiphenyl co-treated with 2,4,5,2',4',5'-hexachlorobiphenyl co-treated with PCB 180] results in decreased expression of TCRA-V2.6 mRNA (PMID 25510870)
- [2,4,4'-trichlorobiphenyl co-treated with 2,5,2',5'-tetrachlorobiphenyl co-treated with 2,4,5,2',5'-pentachlorobiphenyl co-treated with 2,2',3',4,4',5-hexachlorobiphenyl co-treated with 2,4,5,2',4',5'-hexachlorobiphenyl co-treated with PCB 180] results in decreased expression of TCRB-J mRNA (PMID 25510870)
- [2,4,4'-trichlorobiphenyl co-treated with 2,5,2',5'-tetrachlorobiphenyl co-treated with 2,4,5,2',5'-pentachlorobiphenyl co-treated with 2,2',3',4,4',5-hexachlorobiphenyl co-treated with 2,4,5,2',4',5'-hexachlorobiphenyl co-treated with PCB 180] results in decreased expression of TCSTV3 mRNA (PMID 25510870)
- [2,4,4'-trichlorobiphenyl co-treated with 2,5,2',5'-tetrachlorobiphenyl co-treated with 2,4,5,2',5'-pentachlorobiphenyl co-treated with 2,2',3',4,4',5-hexachlorobiphenyl co-treated with 2,4,5,2',4',5'-hexachlorobiphenyl co-treated with PCB 180] results in increased expression of TDRD6 mRNA (PMID 25510870)
- [2,4,4'-trichlorobiphenyl co-treated with 2,5,2',5'-tetrachlorobiphenyl co-treated with 2,4,5,2',5'-pentachlorobiphenyl co-treated with 2,2',3',4,4',5-hexachlorobiphenyl co-treated with 2,4,5,2',4',5'-hexachlorobiphenyl co-treated with PCB 180] results in increased expression of TEAD2 mRNA (PMID 25510870)
- [Tetrachlorodibenzodioxin co-treated with 2,4,5,2',4',5'-hexachlorobiphenyl co-treated with Diethylhexyl Phthalate co-treated with bisphenol A] results in decreased expression of TECR mRNA (PMID 28433925)
- [2,4,4'-trichlorobiphenyl co-treated with 2,5,2',5'-tetrachlorobiphenyl co-treated with 2,4,5,2',5'-pentachlorobiphenyl co-treated with 2,2',3',4,4',5-hexachlorobiphenyl co-treated with 2,4,5,2',4',5'-hexachlorobiphenyl co-treated with PCB 180] results in decreased expression of TESC mRNA (PMID 25510870)
- [2,4,4'-trichlorobiphenyl co-treated with 2,5,2',5'-tetrachlorobiphenyl co-treated with 2,4,5,2',5'-pentachlorobiphenyl co-treated with 2,2',3',4,4',5-hexachlorobiphenyl co-treated with 2,4,5,2',4',5'-hexachlorobiphenyl co-treated with PCB 180] results in increased expression of TESCL mRNA (PMID 25510870)
- [2,4,4'-trichlorobiphenyl co-treated with 2,5,2',5'-tetrachlorobiphenyl co-treated with 2,4,5,2',5'-pentachlorobiphenyl co-treated with 2,2',3',4,4',5-hexachlorobiphenyl co-treated with 2,4,5,2',4',5'-hexachlorobiphenyl co-treated with PCB 180] results in decreased expression of TESMIN mRNA (PMID 25510870)
- [2,4,4'-trichlorobiphenyl co-treated with 2,5,2',5'-tetrachlorobiphenyl co-treated with 2,4,5,2',5'-pentachlorobiphenyl co-treated with 2,2',3',4,4',5-hexachlorobiphenyl co-treated with 2,4,5,2',4',5'-hexachlorobiphenyl co-treated with PCB 180] results in decreased expression of TEX2 mRNA (PMID 25510870)
- [2,4,4'-trichlorobiphenyl co-treated with 2,5,2',5'-tetrachlorobiphenyl co-treated with 2,4,5,2',5'-pentachlorobiphenyl co-treated with 2,2',3',4,4',5-hexachlorobiphenyl co-treated with 2,4,5,2',4',5'-hexachlorobiphenyl co-treated with PCB 180] results in decreased expression of TEX22 mRNA (PMID 25510870)
- [2,4,4'-trichlorobiphenyl co-treated with 2,5,2',5'-tetrachlorobiphenyl co-treated with 2,4,5,2',5'-pentachlorobiphenyl co-treated with 2,2',3',4,4',5-hexachlorobiphenyl co-treated with 2,4,5,2',4',5'-hexachlorobiphenyl co-treated with PCB 180] results in increased expression of TEX30 mRNA (PMID 25510870)
- [2,4,4'-trichlorobiphenyl co-treated with 2,5,2',5'-tetrachlorobiphenyl co-treated with 2,4,5,2',5'-pentachlorobiphenyl co-treated with 2,2',3',4,4',5-hexachlorobiphenyl co-treated with 2,4,5,2',4',5'-hexachlorobiphenyl co-treated with PCB 180] results in increased expression of TFAP2C mRNA (PMID 25510870)
- [2,4,4'-trichlorobiphenyl co-treated with 2,5,2',5'-tetrachlorobiphenyl co-treated with 2,4,5,2',5'-pentachlorobiphenyl co-treated with 2,2',3',4,4',5-hexachlorobiphenyl co-treated with 2,4,5,2',4',5'-hexachlorobiphenyl co-treated with PCB 180] results in increased expression of TFEC mRNA (PMID 25510870)
- [2,4,4'-trichlorobiphenyl co-treated with 2,5,2',5'-tetrachlorobiphenyl co-treated with 2,4,5,2',5'-pentachlorobiphenyl co-treated with 2,2',3',4,4',5-hexachlorobiphenyl co-treated with 2,4,5,2',4',5'-hexachlorobiphenyl co-treated with PCB 180] results in decreased expression of TFF3 mRNA (PMID 25510870)
- 2,4,5,2',4',5'-hexachlorobiphenyl promotes the reaction [Tetrachlorodibenzodioxin results in increased expression of TGFBR2 mRNA] (PMID 21851831)
- Tetrachlorodibenzodioxin promotes the reaction [2,4,5,2',4',5'-hexachlorobiphenyl results in increased expression of TGFBR2 mRNA] (PMID 21851831)
- [2,4,4'-trichlorobiphenyl co-treated with 2,5,2',5'-tetrachlorobiphenyl co-treated with 2,4,5,2',5'-pentachlorobiphenyl co-treated with 2,2',3',4,4',5-hexachlorobiphenyl co-treated with 2,4,5,2',4',5'-hexachlorobiphenyl co-treated with PCB 180] results in increased expression of TGFBRAP1 mRNA (PMID 25510870)
- [2,4,4'-trichlorobiphenyl co-treated with 2,5,2',5'-tetrachlorobiphenyl co-treated with 2,4,5,2',5'-pentachlorobiphenyl co-treated with 2,2',3',4,4',5-hexachlorobiphenyl co-treated with 2,4,5,2',4',5'-hexachlorobiphenyl co-treated with PCB 180] results in decreased expression of TGM6 mRNA (PMID 25510870)
- [2,4,4'-trichlorobiphenyl co-treated with 2,5,2',5'-tetrachlorobiphenyl co-treated with 2,4,5,2',5'-pentachlorobiphenyl co-treated with 2,2',3',4,4',5-hexachlorobiphenyl co-treated with 2,4,5,2',4',5'-hexachlorobiphenyl co-treated with PCB 180] results in decreased expression of THEM6 mRNA (PMID 25510870)
- [2,4,4'-trichlorobiphenyl co-treated with 2,5,2',5'-tetrachlorobiphenyl co-treated with 2,4,5,2',5'-pentachlorobiphenyl co-treated with 2,2',3',4,4',5-hexachlorobiphenyl co-treated with 2,4,5,2',4',5'-hexachlorobiphenyl co-treated with PCB 180] results in decreased expression of THNSL2 mRNA (PMID 25510870)
- [2,4,4'-trichlorobiphenyl co-treated with 2,5,2',5'-tetrachlorobiphenyl co-treated with 2,4,5,2',5'-pentachlorobiphenyl co-treated with 2,2',3',4,4',5-hexachlorobiphenyl co-treated with 2,4,5,2',4',5'-hexachlorobiphenyl co-treated with PCB 180] results in increased expression of THPO mRNA (PMID 25510870)
- [2,4,4'-trichlorobiphenyl co-treated with 2,5,2',5'-tetrachlorobiphenyl co-treated with 2,4,5,2',5'-pentachlorobiphenyl co-treated with 2,2',3',4,4',5-hexachlorobiphenyl co-treated with 2,4,5,2',4',5'-hexachlorobiphenyl co-treated with PCB 180] results in decreased expression of THY1 mRNA (PMID 25510870)
- [2,4,4'-trichlorobiphenyl co-treated with 2,5,2',5'-tetrachlorobiphenyl co-treated with 2,4,5,2',5'-pentachlorobiphenyl co-treated with 2,2',3',4,4',5-hexachlorobiphenyl co-treated with 2,4,5,2',4',5'-hexachlorobiphenyl co-treated with PCB 180] results in increased expression of TIA1 mRNA (PMID 25510870)
- [2,4,4'-trichlorobiphenyl co-treated with 2,5,2',5'-tetrachlorobiphenyl co-treated with 2,4,5,2',5'-pentachlorobiphenyl co-treated with 2,2',3',4,4',5-hexachlorobiphenyl co-treated with 2,4,5,2',4',5'-hexachlorobiphenyl co-treated with PCB 180] results in increased expression of TICRR mRNA (PMID 25510870)
- [2,4,4'-trichlorobiphenyl co-treated with 2,5,2',5'-tetrachlorobiphenyl co-treated with 2,4,5,2',5'-pentachlorobiphenyl co-treated with 2,2',3',4,4',5-hexachlorobiphenyl co-treated with 2,4,5,2',4',5'-hexachlorobiphenyl co-treated with PCB 180] results in increased expression of TIE1 mRNA (PMID 25510870)
- [2,4,4'-trichlorobiphenyl co-treated with 2,5,2',5'-tetrachlorobiphenyl co-treated with 2,4,5,2',5'-pentachlorobiphenyl co-treated with 2,2',3',4,4',5-hexachlorobiphenyl co-treated with 2,4,5,2',4',5'-hexachlorobiphenyl co-treated with PCB 180] results in increased expression of TIMELESS mRNA (PMID 25510870)
- [2,4,4'-trichlorobiphenyl co-treated with 2,5,2',5'-tetrachlorobiphenyl co-treated with 2,4,5,2',5'-pentachlorobiphenyl co-treated with 2,2',3',4,4',5-hexachlorobiphenyl co-treated with 2,4,5,2',4',5'-hexachlorobiphenyl co-treated with PCB 180] results in decreased expression of TIMM10B mRNA (PMID 25510870)
- [2,4,4'-trichlorobiphenyl co-treated with 2,5,2',5'-tetrachlorobiphenyl co-treated with 2,4,5,2',5'-pentachlorobiphenyl co-treated with 2,2',3',4,4',5-hexachlorobiphenyl co-treated with 2,4,5,2',4',5'-hexachlorobiphenyl co-treated with PCB 180] results in decreased expression of TIMM8B mRNA (PMID 25510870)
- [2,4,4'-trichlorobiphenyl co-treated with 2,5,2',5'-tetrachlorobiphenyl co-treated with 2,4,5,2',5'-pentachlorobiphenyl co-treated with 2,2',3',4,4',5-hexachlorobiphenyl co-treated with 2,4,5,2',4',5'-hexachlorobiphenyl co-treated with PCB 180] results in decreased expression of TIMMDC1 mRNA (PMID 25510870)
- [2,4,4'-trichlorobiphenyl co-treated with 2,5,2',5'-tetrachlorobiphenyl co-treated with 2,4,5,2',5'-pentachlorobiphenyl co-treated with 2,2',3',4,4',5-hexachlorobiphenyl co-treated with 2,4,5,2',4',5'-hexachlorobiphenyl co-treated with PCB 180] results in decreased expression of TIMP4 mRNA (PMID 25510870)
- [2,4,4'-trichlorobiphenyl co-treated with 2,5,2',5'-tetrachlorobiphenyl co-treated with 2,4,5,2',5'-pentachlorobiphenyl co-treated with 2,2',3',4,4',5-hexachlorobiphenyl co-treated with 2,4,5,2',4',5'-hexachlorobiphenyl co-treated with PCB 180] results in increased expression of TK1 mRNA (PMID 25510870)
- [2,4,4'-trichlorobiphenyl co-treated with 2,5,2',5'-tetrachlorobiphenyl co-treated with 2,4,5,2',5'-pentachlorobiphenyl co-treated with 2,2',3',4,4',5-hexachlorobiphenyl co-treated with 2,4,5,2',4',5'-hexachlorobiphenyl co-treated with PCB 180] results in decreased expression of TLL1 mRNA (PMID 25510870)
- [2,4,4'-trichlorobiphenyl co-treated with 2,5,2',5'-tetrachlorobiphenyl co-treated with 2,4,5,2',5'-pentachlorobiphenyl co-treated with 2,2',3',4,4',5-hexachlorobiphenyl co-treated with 2,4,5,2',4',5'-hexachlorobiphenyl co-treated with PCB 180] results in decreased expression of TLN2 mRNA (PMID 25510870)
- [2,4,4'-trichlorobiphenyl co-treated with 2,5,2',5'-tetrachlorobiphenyl co-treated with 2,4,5,2',5'-pentachlorobiphenyl co-treated with 2,2',3',4,4',5-hexachlorobiphenyl co-treated with 2,4,5,2',4',5'-hexachlorobiphenyl co-treated with PCB 180] results in decreased expression of TLR11 mRNA (PMID 25510870)
- [2,4,5,2',4',5'-hexachlorobiphenyl co-treated with PCB 180 co-treated with 2,4,5,2',5'-pentachlorobiphenyl] inhibits the reaction [Lipopolysaccharides results in increased expression of TLR4 mRNA] (PMID 26141388)
- [2,4,5,2',4',5'-hexachlorobiphenyl co-treated with PCB 180] inhibits the reaction [Lipopolysaccharides results in increased expression of TLR4 mRNA] (PMID 26141388)
- [2,4,4'-trichlorobiphenyl co-treated with 2,5,2',5'-tetrachlorobiphenyl co-treated with 2,4,5,2',5'-pentachlorobiphenyl co-treated with 2,2',3',4,4',5-hexachlorobiphenyl co-treated with 2,4,5,2',4',5'-hexachlorobiphenyl co-treated with PCB 180] results in decreased expression of TM4SF20 mRNA (PMID 25510870)
- [2,4,4'-trichlorobiphenyl co-treated with 2,5,2',5'-tetrachlorobiphenyl co-treated with 2,4,5,2',5'-pentachlorobiphenyl co-treated with 2,2',3',4,4',5-hexachlorobiphenyl co-treated with 2,4,5,2',4',5'-hexachlorobiphenyl co-treated with PCB 180] results in decreased expression of TM6SF2 mRNA (PMID 25510870)
- [2,4,4'-trichlorobiphenyl co-treated with 2,5,2',5'-tetrachlorobiphenyl co-treated with 2,4,5,2',5'-pentachlorobiphenyl co-treated with 2,2',3',4,4',5-hexachlorobiphenyl co-treated with 2,4,5,2',4',5'-hexachlorobiphenyl co-treated with PCB 180] results in increased expression of TMED5 mRNA (PMID 25510870)
- [2,4,4'-trichlorobiphenyl co-treated with 2,5,2',5'-tetrachlorobiphenyl co-treated with 2,4,5,2',5'-pentachlorobiphenyl co-treated with 2,2',3',4,4',5-hexachlorobiphenyl co-treated with 2,4,5,2',4',5'-hexachlorobiphenyl co-treated with PCB 180] results in increased expression of TMED9 mRNA (PMID 25510870)
- [2,4,4'-trichlorobiphenyl co-treated with 2,5,2',5'-tetrachlorobiphenyl co-treated with 2,4,5,2',5'-pentachlorobiphenyl co-treated with 2,2',3',4,4',5-hexachlorobiphenyl co-treated with 2,4,5,2',4',5'-hexachlorobiphenyl co-treated with PCB 180] results in decreased expression of TMEM130 mRNA (PMID 25510870)
- [2,4,4'-trichlorobiphenyl co-treated with 2,5,2',5'-tetrachlorobiphenyl co-treated with 2,4,5,2',5'-pentachlorobiphenyl co-treated with 2,2',3',4,4',5-hexachlorobiphenyl co-treated with 2,4,5,2',4',5'-hexachlorobiphenyl co-treated with PCB 180] results in decreased expression of TMEM132E mRNA (PMID 25510870)
- [2,4,4'-trichlorobiphenyl co-treated with 2,5,2',5'-tetrachlorobiphenyl co-treated with 2,4,5,2',5'-pentachlorobiphenyl co-treated with 2,2',3',4,4',5-hexachlorobiphenyl co-treated with 2,4,5,2',4',5'-hexachlorobiphenyl co-treated with PCB 180] results in decreased expression of TMEM160 mRNA (PMID 25510870)
- [2,4,4'-trichlorobiphenyl co-treated with 2,5,2',5'-tetrachlorobiphenyl co-treated with 2,4,5,2',5'-pentachlorobiphenyl co-treated with 2,2',3',4,4',5-hexachlorobiphenyl co-treated with 2,4,5,2',4',5'-hexachlorobiphenyl co-treated with PCB 180] results in decreased expression of TMEM163 mRNA (PMID 25510870)
- [2,4,4'-trichlorobiphenyl co-treated with 2,5,2',5'-tetrachlorobiphenyl co-treated with 2,4,5,2',5'-pentachlorobiphenyl co-treated with 2,2',3',4,4',5-hexachlorobiphenyl co-treated with 2,4,5,2',4',5'-hexachlorobiphenyl co-treated with PCB 180] results in increased expression of TMEM171 mRNA (PMID 25510870)
- [2,4,4'-trichlorobiphenyl co-treated with 2,5,2',5'-tetrachlorobiphenyl co-treated with 2,4,5,2',5'-pentachlorobiphenyl co-treated with 2,2',3',4,4',5-hexachlorobiphenyl co-treated with 2,4,5,2',4',5'-hexachlorobiphenyl co-treated with PCB 180] results in decreased expression of TMEM179 mRNA (PMID 25510870)
- [2,4,4'-trichlorobiphenyl co-treated with 2,5,2',5'-tetrachlorobiphenyl co-treated with 2,4,5,2',5'-pentachlorobiphenyl co-treated with 2,2',3',4,4',5-hexachlorobiphenyl co-treated with 2,4,5,2',4',5'-hexachlorobiphenyl co-treated with PCB 180] results in decreased expression of TMEM181A mRNA (PMID 25510870)
- [2,4,4'-trichlorobiphenyl co-treated with 2,5,2',5'-tetrachlorobiphenyl co-treated with 2,4,5,2',5'-pentachlorobiphenyl co-treated with 2,2',3',4,4',5-hexachlorobiphenyl co-treated with 2,4,5,2',4',5'-hexachlorobiphenyl co-treated with PCB 180] results in decreased expression of TMEM181B-PS mRNA (PMID 25510870)
- [2,4,4'-trichlorobiphenyl co-treated with 2,5,2',5'-tetrachlorobiphenyl co-treated with 2,4,5,2',5'-pentachlorobiphenyl co-treated with 2,2',3',4,4',5-hexachlorobiphenyl co-treated with 2,4,5,2',4',5'-hexachlorobiphenyl co-treated with PCB 180] results in decreased expression of TMEM229B mRNA (PMID 25510870)
- [2,4,4'-trichlorobiphenyl co-treated with 2,5,2',5'-tetrachlorobiphenyl co-treated with 2,4,5,2',5'-pentachlorobiphenyl co-treated with 2,2',3',4,4',5-hexachlorobiphenyl co-treated with 2,4,5,2',4',5'-hexachlorobiphenyl co-treated with PCB 180] results in increased expression of TMEM252 mRNA (PMID 25510870)
- [2,4,4'-trichlorobiphenyl co-treated with 2,5,2',5'-tetrachlorobiphenyl co-treated with 2,4,5,2',5'-pentachlorobiphenyl co-treated with 2,2',3',4,4',5-hexachlorobiphenyl co-treated with 2,4,5,2',4',5'-hexachlorobiphenyl co-treated with PCB 180] results in decreased expression of TMEM255A mRNA (PMID 25510870)
- [2,4,4'-trichlorobiphenyl co-treated with 2,5,2',5'-tetrachlorobiphenyl co-treated with 2,4,5,2',5'-pentachlorobiphenyl co-treated with 2,2',3',4,4',5-hexachlorobiphenyl co-treated with 2,4,5,2',4',5'-hexachlorobiphenyl co-treated with PCB 180] results in decreased expression of TMEM38A mRNA (PMID 25510870)
- [2,4,4'-trichlorobiphenyl co-treated with 2,5,2',5'-tetrachlorobiphenyl co-treated with 2,4,5,2',5'-pentachlorobiphenyl co-treated with 2,2',3',4,4',5-hexachlorobiphenyl co-treated with 2,4,5,2',4',5'-hexachlorobiphenyl co-treated with PCB 180] results in increased expression of TMEM51OS1 mRNA (PMID 25510870)
- [2,4,4'-trichlorobiphenyl co-treated with 2,5,2',5'-tetrachlorobiphenyl co-treated with 2,4,5,2',5'-pentachlorobiphenyl co-treated with 2,2',3',4,4',5-hexachlorobiphenyl co-treated with 2,4,5,2',4',5'-hexachlorobiphenyl co-treated with PCB 180] results in decreased expression of TMPRSS11A mRNA (PMID 25510870)
- [2,4,4'-trichlorobiphenyl co-treated with 2,5,2',5'-tetrachlorobiphenyl co-treated with 2,4,5,2',5'-pentachlorobiphenyl co-treated with 2,2',3',4,4',5-hexachlorobiphenyl co-treated with 2,4,5,2',4',5'-hexachlorobiphenyl co-treated with PCB 180] results in increased expression of TMPRSS13 mRNA (PMID 25510870)
- [2,4,4'-trichlorobiphenyl co-treated with 2,5,2',5'-tetrachlorobiphenyl co-treated with 2,4,5,2',5'-pentachlorobiphenyl co-treated with 2,2',3',4,4',5-hexachlorobiphenyl co-treated with 2,4,5,2',4',5'-hexachlorobiphenyl co-treated with PCB 180] results in decreased expression of TMPRSS2 mRNA (PMID 25510870)
- [2,4,4'-trichlorobiphenyl co-treated with 2,5,2',5'-tetrachlorobiphenyl co-treated with 2,4,5,2',5'-pentachlorobiphenyl co-treated with 2,2',3',4,4',5-hexachlorobiphenyl co-treated with 2,4,5,2',4',5'-hexachlorobiphenyl co-treated with PCB 180] results in decreased expression of TMT1A3 mRNA (PMID 25510870)
- [2,4,4'-trichlorobiphenyl co-treated with 2,5,2',5'-tetrachlorobiphenyl co-treated with 2,4,5,2',5'-pentachlorobiphenyl co-treated with 2,2',3',4,4',5-hexachlorobiphenyl co-treated with 2,4,5,2',4',5'-hexachlorobiphenyl co-treated with PCB 180] results in decreased expression of TMTC3 mRNA (PMID 25510870)
- [2,4,5,2',4',5'-hexachlorobiphenyl co-treated with PCB 180 co-treated with 2,4,5,2',5'-pentachlorobiphenyl] inhibits the reaction [Lipopolysaccharides results in increased expression of TNF mRNA] (PMID 26141388)
- [2,4,5,2',4',5'-hexachlorobiphenyl co-treated with PCB 180 co-treated with 2,4,5,2',5'-pentachlorobiphenyl] inhibits the reaction [Lipopolysaccharides results in increased secretion of TNF protein] (PMID 26141388)
- [2,4,5,2',4',5'-hexachlorobiphenyl co-treated with PCB 180] inhibits the reaction [Lipopolysaccharides results in increased expression of TNF mRNA] (PMID 26141388)
- [2,4,5,2',4',5'-hexachlorobiphenyl co-treated with PCB 180] inhibits the reaction [Lipopolysaccharides results in increased secretion of TNF protein] (PMID 26141388)
- [2,4,5,2',4',5'-hexachlorobiphenyl co-treated with PCB 180] results in increased expression of TNF mRNA (PMID 24978599)
- 2,4,5,2',4',5'-hexachlorobiphenyl inhibits the reaction [Lipopolysaccharides results in increased expression of and results in increased secretion of TNF protein] (PMID 26141388)
- [2,4,5,2',5'-pentachlorobiphenyl co-treated with 2,4,5,2',4',5'-hexachlorobiphenyl co-treated with PCB 180] results in increased expression of TNF mRNA (PMID 24978599)
- [2,4,5,2',5'-pentachlorobiphenyl co-treated with 2,4,5,2',4',5'-hexachlorobiphenyl] inhibits the reaction [Lipopolysaccharides results in increased expression of TNF mRNA] (PMID 26141388)
- [2,4,5,2',5'-pentachlorobiphenyl co-treated with 2,4,5,2',4',5'-hexachlorobiphenyl] inhibits the reaction [Lipopolysaccharides results in increased secretion of TNF protein] (PMID 26141388)
- [2,4,5,2',5'-pentachlorobiphenyl co-treated with 2,4,5,2',4',5'-hexachlorobiphenyl] results in increased expression of TNF mRNA (PMID 24978599)
- [bisphenol A co-treated with Tetrachlorodibenzodioxin co-treated with 2,4,5,2',4',5'-hexachlorobiphenyl co-treated with Diethylhexyl Phthalate] affects the reaction [[Dietary Fats co-treated with Sucrose] affects the expression of TNF mRNA] (PMID 25909471)
- [Dietary Sucrose co-treated with Dietary Fats co-treated with bisphenol A co-treated with Diethylhexyl Phthalate co-treated with Tetrachlorodibenzodioxin co-treated with 2,4,5,2',4',5'-hexachlorobiphenyl] results in increased expression of TNF mRNA (PMID 30722647)
- 2,4,5,2',4',5'-hexachlorobiphenyl promotes the reaction [Tetrachlorodibenzodioxin results in increased expression of TNFAIP8L1 mRNA] (PMID 21851831)
- 2,4,5,2',4',5'-hexachlorobiphenyl promotes the reaction [Tetrachlorodibenzodioxin results in increased expression of TNFRSF19 mRNA] (PMID 21851831)
- Tetrachlorodibenzodioxin promotes the reaction [2,4,5,2',4',5'-hexachlorobiphenyl results in increased expression of TNFRSF19 mRNA] (PMID 21851831)
- [2,4,4'-trichlorobiphenyl co-treated with 2,5,2',5'-tetrachlorobiphenyl co-treated with 2,4,5,2',5'-pentachlorobiphenyl co-treated with 2,2',3',4,4',5-hexachlorobiphenyl co-treated with 2,4,5,2',4',5'-hexachlorobiphenyl co-treated with PCB 180] results in decreased expression of TNFRSF8 mRNA (PMID 25510870)
- [2,4,4'-trichlorobiphenyl co-treated with 2,5,2',5'-tetrachlorobiphenyl co-treated with 2,4,5,2',5'-pentachlorobiphenyl co-treated with 2,2',3',4,4',5-hexachlorobiphenyl co-treated with 2,4,5,2',4',5'-hexachlorobiphenyl co-treated with PCB 180] results in decreased expression of TNFRSF9 mRNA (PMID 25510870)
- [2,4,4'-trichlorobiphenyl co-treated with 2,5,2',5'-tetrachlorobiphenyl co-treated with 2,4,5,2',5'-pentachlorobiphenyl co-treated with 2,2',3',4,4',5-hexachlorobiphenyl co-treated with 2,4,5,2',4',5'-hexachlorobiphenyl co-treated with PCB 180] results in decreased expression of TNFSF12 mRNA (PMID 25510870)
- [2,4,4'-trichlorobiphenyl co-treated with 2,5,2',5'-tetrachlorobiphenyl co-treated with 2,4,5,2',5'-pentachlorobiphenyl co-treated with 2,2',3',4,4',5-hexachlorobiphenyl co-treated with 2,4,5,2',4',5'-hexachlorobiphenyl co-treated with PCB 180] results in decreased expression of TNIP3 mRNA (PMID 25510870)
